Complex: FACT complex
Organism: Drosophila melanogaster
Complex Portal accession: CPX-2466
Also called: Facilitates chromatin transcription complex

An H2A-H2B histone chaperon complex that helps reorganize nucleosomes in an ATP-independent fashion. It is involved in various processes related to chromatin dynamics: DNA replication, DNA damage and repair, transcription initiation and elongation. Binds histone H2A-H2B dimers and possibly small amounts of H3H4. Facilitates RNA Polymerase II driven transcription through chromatin by destabilizing nucleosomal structure so that one of the H2A-H2B dimers is removed upon RNA Pol II passage. Subsequently brings back the histones and thereby maintains nucleosome integrity after RNA Pol II passage.

Gene Ontology: nucleosomal DNA binding (GO:0031492); FACT complex (GO:0035101); nucleus (GO:0005634); nucleosome organization (GO:0034728); chromatin remodeling (GO:0006338); ATP binding (GO:0005524)

Components:
Ssrp (FACT complex subunit Ssrp1, UniProt Q05344)
dre4 (FACT complex subunit spt16, UniProt Q8IRG6)

Evidence: biological system reconstruction evidence based on inference from background scientific knowledge used in manual assertion (ECO:0005547)
References: PMID 19605348, PMID 14698615, PMID 12815073